Pathway figure: Gain of interaction with IRS1 by p110A helical domain mutants is crucial for their oncogenic functions
Paper: Gain of interaction with IRS1 by p110α helical domain mutants is crucial for their oncogenic functions. Yujun Hao, et al. Cancer Cell. ;23(5):583-593. PMC3671608, F8
Automatic matches of the figure's words to Homo sapiens gene names (unchecked): PIK3R1, PIK3R2, ARHGEF7, CBFA2T2, PPP1R13B, PPP1R12C, IRS1, PIK3CA

Caption: (A). When normal cells are stimulated by growth factors, p110α is brought to cell membrane through binding of p85 to phospho-IRS1, whereby converting PIP2 to PIP3.(B). In cancer cells harboring a p110α helical domain mutation, the p110α mutant directly binds to IRS1, thereby being recruited to cell membrane and converting PIP2 to PIP3.
